MNXR188766: RE1628

Reaction: S-adenosyl-L-homocysteine (MNXM1102167) + 4-methoxy-17beta-estradiol (MNXM1103375) + H(+) (MNXM1) = S-adenosyl-L-methionine (MNXM1363767) + 4-hydroxy-17beta-estradiol (MNXM1371192)
Mass and charge balanced.
Compounds:
- S-adenosyl-L-homocysteine (MNXM1102167; chebi:57856), C14H20N6O5S, charge 0, SMILES NC1=NC=NC2=C1N=CN2[C@@H]1O[C@H](CSCC[C@H]([NH3+])C(=O)[O-])[C@@H](O)[C@H]1O
- 4-methoxy-17beta-estradiol (MNXM1103375; chebi:136975), C19H26O3, charge 0, SMILES COC1=C2CC[C@@H]3[C@H](CC[C@]4(C)[C@@H](O)CC[C@@H]34)C2=CC=C1O
- H(+) (MNXM1; mnx:PROTON), H, charge 1, SMILES [H+]
- S-adenosyl-L-methionine (MNXM1363767; chebi:59789), C15H23N6O5S, charge 1, SMILES C[S+](CC[C@H]([NH3+])C(=O)[O-])C[C@H]1O[C@@H](N2C=NC3=C2N=CN=C3N)[C@H](O)[C@@H]1O
- 4-hydroxy-17beta-estradiol (MNXM1371192; chebi:62845), C18H24O3, charge 0, SMILES C[C@]12CC[C@@H]3C4=CC=C(O)C(O)=C4CC[C@H]3[C@@H]1CC[C@@H]2O

The same reaction in each source database:
- BiGG RE1628C (RE1628): S-Adenosyl-L-homocysteine + H+ + 4-methoxy-17beta-estradiol = S-Adenosyl-L-methionine + 4,17 dihydroxy estradiol
- Rhea 53096: 4-hydroxy-17beta-estradiol + S-adenosyl-L-methionine = 4-methoxy-17beta-estradiol + S-adenosyl-L-homocysteine + H(+)
- VMH RE1628C: S-Adenosyl-L-methionine + 4,17 dihydroxy estradiol => h + S-Adenosyl-L-homocysteine + 4-methoxy-17beta-estradiol
